SUB1 regulon
Saccharomyces cerevisiae S288c, YEASTRACT+

Systematic name: YMR039C
Product: chromatin-binding transcription coactivator SUB1
Targets: 55 genes: 0 with DNA binding evidence, 55 with expression evidence, 0 with both
Sign: positive means that the factor raises the gene's expression

RNA-seq - wt vs TF mutant (indirect evidence; Liang 2021, PMID 33356165). Strain BY4741. Condition: SC-Ura + 14 g/L isobutanol. Genes negatively regulated (21):
PHO89, ADY2, MPC3, POT1, SFC1, PCK1, HOF1, YNL194C, MLS1, PHM7, CRC1, FIT3, YIG1, CSM4, AI4, VAR1, ACS1, YAT1, RDN5-6, RDN58-2, RDN58-1

RNA-seq - wt vs TF mutant (indirect evidence; Liang 2021, PMID 33356165). Strain BY4741. Condition: SC-Ura + 14 g/L isobutanol. Genes positively regulated (34):
FES1, HSP78, PUG1, COS12, STR3, MUP1, BTN2, THI4, PHO12, IMD2, RRT7, PDC5, IMD3, IMD4, MET2, PFK27, RGS2, ATG41, AI2, AI5_ALPHA, AI5_BETA, ATP8, ATP6, COB, BI2,
BI4, COX2, COX3, SCR1, 15S_RRNA, RDT1, RDN5-3, RDN5-4, RDN5-5
